Methionine metabolism

Organism: Theileria parva Muguga
Source: Library of Apicomplexan Metabolic Pathways (LAMP)

Enzymes:
- S-adenosyl-methyltransferase; EC Number: 2.1.1.-; Gene id: TP01_0113
- S-adenosyl-methyltransferase; EC Number: 2.1.1.-; Gene id: TP03_0020
- Homocysteine S-methyltransferase; EC Number: 2.1.1.10; Gene id: Missing in annotation
- Methionine adenosyl transferase; EC Number: 2.5.1.6; Gene id: TP04_0893
- Adenosylhomocysteinase; EC Number: 3.3.1.1; Gene id: TP03_0160
- Met-tRNA ligase; EC Number: 6.1.1.10; Gene id: TP01_1212
- Met-tRNA ligase; EC Number: 6.1.1.10; Gene id: TP03_0137
- tRNA binding protein; EC Number: none; Gene id: TP02_0124
- other listed genes: TP02_0976, TP04_0934, TP05_0051
- DNA (cytosine-5-)-methyltransferase; EC Number: 2.1.1.37; Gene id: TP04_0566
- mRNA(2'-D-methyladenosine-N6)-methyltransferase; EC Number: 2.1.1.62; Gene id: TP01_0343

Methionine, an essential amino acid in humans is also essential to all apicomplexans and need to be salvaged from the host. The methionine metabolism pathway in Piroplasma is essential for providing S-adenosylmethionine, the methyl group donor in various reactions. A metabolic capability which is present in Plasmodium falciparum and absent in Coccidia and Piroplasma is the synthesis of polyamines such as spermine and spermidine. This has been incorporated with methionine metabolism in MPMP (methionine and polyamine metabolism). The genes coding for the enzymes ornithine decarboxylase, arginine decarboxylase and spermine/spermidine synthase are absent in the genomes of Piroplasma. The back conversion of putrescine from spermine present in Coccidia is also absent in Piroplasma.
List of genes annotated as tRNA-Met in T. parva genome
Examples of adenosylmethionine-dependent methyltransferases in Theileria parva genome

Sources and fates of metabolites:
- substrate Methionine, from Host
- product Adenosine, used in Purine metabolism
